Reaction: Galactosylglycerol + 2 Fatty acid <-> 2 H2O + 1,2-Diacyl-3-beta-D-galactosyl-sn-glycerol (SABIO-RK)